Candidate Homo sapiens genes, from OCR of the figure and alias matching: TLR5, MYD88, MKKS, TLR2, TRAF6, NLRP3, AIM2, IL1B

Caption: Pathogen evasion of host cell sensing. Pathogen recognition is essential to initiate an inflammatory response. Due to their specific LPS structure, Brucella spp., Bartonella spp. and C. burnetii are poorly recognised by TLRs. Furthermore, Brucella melitensis and Bartonella bacilliformis flagellin are weak activators of TLR5. By competing with the interaction of TLRs with MyD88, the Brucella effector protein BtpA is the only bacterial protein currently known to directly inhibit the TLR signalling pathway. BtpA also induces caspases 1, 4 and 11 degradation, impairing interleukin secretion. The C. burnetii effector protein IcaA actively modulates the inflammatory response by inhibiting the activation of caspase 11.
Paper: Undercover Agents of Infection: The Stealth Strategies of T4SS-Equipped Bacterial Pathogens. Arthur Bienvenu, et al. Toxins (Basel). 2021 Oct;13(10):713. PMC8539587, F1
Pathway figure: Undercover Agents of Infection: The Stealth Strategies of T4SS-Equipped Bacterial Pathogens
